Pathway figure: Direct Targeting KRAS Mutation in Non-Small Cell Lung Cancer: Focus on Resistance
Paper: Direct Targeting KRAS Mutation in Non-Small Cell Lung Cancer: Focus on Resistance. Damien Reita, et al. Cancers (Basel). 2022 Mar;14(5):1321. PMC8909472, F2
Candidate Homo sapiens genes, from OCR of the figure and alias matching: GRB2, KRAS, HRAS, CDK6, CDK4, MTOR
Candidate Mus musculus genes, from OCR of the figure and alias matching: Grb2, Kras, Hras, ras, Cdk6, Cdk4, Mtor

Caption: KRAS signaling. (A) KRAS signaling pathway. (B) KRAS “molecular switch”.
